A compound

Properties
* Formula: C22H39NO2
* Exact mass: 349.2981
* Mol weight: 349.5506

Classification
* Lipids > FA  Fatty acyls > FA08 Fatty amides > FA0804 N-acyl ethanolamines (endocannabinoids)

Name of this compound: 8,11,14-Eicosatrienoylethanolamide
KEGG compound C13828
Also called: N-(8Z,11Z,14Z-Eicosatrienoyl)-ethanolamine

Cross-references
* PubChem: 854073
* ChEBI: 34488
* LIPIDMAPS: LMFA08040011
* 3DMET: B04595
* NIKKAJI: J573.834B
